YER010C (SGD:S000000812)
Organism: Saccharomyces cerevisiae S288C
Type: Gene Ontology causal activity model

Annotated activities:
- YER010C has 4-hydroxy-4-methyl-2-oxoglutarate aldolase activity [PMID 24359411]
- YER010C acts in 3,4-dihydroxybenzoate catabolic process [PMID 24359411]
- YER010C has oxaloacetate decarboxylase activity [PMID 24359411]
Other statements:
- YER010C has no recorded location [GO_REF:0000015]